polybrominated dihydroxylated diphenyl ethers biosynthesis

Organisms with evidence: Pseudoalteromonas luteoviolacea 2ta16, Marinomonas mediterranea MMB-1, Hormoscilla spongeliae SP12, Methanocaldococcus jannaschii, Escherichia coli str. K-12 substr. MG1655, Synechocystis sp. PCC 6803, Mycobacterium tuberculosis variant bovis, Mycobacterium tuberculosis H37Rv, Pseudomonas sp. CBS3, Pseudomonas putida, Pseudomonas fluorescens
Source: MetaCyc
The source copy stores no step order; order and directions below are inferred from shared metabolites.

Steps:
1. 2 3,5-dibromocatechol + oxygen + 4 reduced ferredoxin [iron-sulfur] cluster + 3 H+ => 3-bromo-5-(2,4-dibromo-6-hydroxyphenoxy)benzene-1,2-diol + 2 H2O + 4 oxidized ferredoxin [iron-sulfur] cluster + bromide (EC 1.14.19.M18; RXN-19115)
   enzyme: 3-bromo-5-(2,4-dibromo-6-hydroxyphenoxy)benzene-1,2-diol synthase [Pseudoalteromonas luteoviolacea 2ta16], encoded by bmp7 (PL2TA16_01241)
   enzyme: 3-bromo-5-(2,4-dibromo-6-hydroxyphenoxy)benzene-1,2-diol synthase [Marinomonas mediterranea MMB-1], encoded by bmp7 (Marme_4095)
   follows step 4
2. 2 3,5-dibromocatechol + oxygen + 4 reduced ferredoxin [iron-sulfur] cluster + 3 H+ => 5-bromo-3-(2,4-dibromo-6-hydroxyphenoxy)benzene-1,2-diol + 2 H2O + 4 oxidized ferredoxin [iron-sulfur] cluster + bromide (EC 1.14.19.M18; RXN-19116)
   enzyme: 5-bromo-3-(2,4-dibromo-6-hydroxyphenoxy)benzene-1,2-diol synthase [Pseudoalteromonas luteoviolacea 2ta16], encoded by bmp7 (PL2TA16_01241)
   enzyme: 5-bromo-3-(2,4-dibromo-6-hydroxyphenoxy)benzene-1,2-diol synthase [Marinomonas mediterranea MMB-1], encoded by bmp7 (Marme_4095)
   follows step 4
3. 2 3,5-dibromocatechol + oxygen + 4 reduced ferredoxin [iron-sulfur] cluster + 3 H+ => 5-bromo-3-(3,5-dibromo-2-hydroxyphenoxy)benzene-1,2-diol + 2 H2O + 4 oxidized ferredoxin [iron-sulfur] cluster + bromide (EC 1.14.19.M18; RXN-19117)
   enzyme: 5-bromo-3-(3,5-dibromo-2-hydroxyphenoxy)benzene-1,2-diol synthase [Marinomonas mediterranea MMB-1], encoded by bmp7 (Marme_4095)
   enzyme: 5-bromo-3-(3,5-dibromo-2-hydroxyphenoxy)benzene-1,2-diol synthase [Pseudoalteromonas luteoviolacea 2ta16], encoded by bmp7 (PL2TA16_01241)
   follows step 4
4. 3-bromo-4,5-dihydroxybenzoate + bromide + oxygen + NADPH + 3 H+ => 3,5-dibromocatechol + CO2 + 2 H2O + NADP+ (RXN-19113)
   enzyme: 4-hydroxybenzoate brominase (decarboxylating) [Pseudoalteromonas luteoviolacea 2ta16], encoded by bmp5 (PL2TA16_01239)
   enzyme: 4-hydroxybenzoate brominase (decarboxylating) [Hormoscilla spongeliae SP12], encoded by bmp5 (A0A1S6M1M2)
   enzyme: 4-hydroxybenzoate brominase (decarboxylating) [Marinomonas mediterranea MMB-1], encoded by bmp5 (Marme_4093)
   follows step 8, 5, 1, 2
5. 2 3,5-dibromocatechol + oxygen + 4 reduced ferredoxin [iron-sulfur] cluster + 3 H+ => 3-bromo-5-(3,5-dibromo-2-hydroxyphenoxy)benzene-1,2-diol + 2 H2O + 4 oxidized ferredoxin [iron-sulfur] cluster + bromide (EC 1.14.19.M18; RXN-19118)
   enzyme: 3-bromo-5-(3,5-dibromo-2-hydroxyphenoxy)benzene-1,2-diol synthase [Marinomonas mediterranea MMB-1], encoded by bmp7 (Marme_4095)
   enzyme: 3-bromo-5-(3,5-dibromo-2-hydroxyphenoxy)benzene-1,2-diol synthase [Pseudoalteromonas luteoviolacea 2ta16], encoded by bmp7 (PL2TA16_01241)
6. chorismate => 4-hydroxybenzoate + pyruvate (EC 4.1.3.40; CHORPYRLY-RXN)
   enzyme: chorismate lyase [Methanocaldococcus jannaschii], encoded by MJ0807
   enzyme: chorismate lyase, gene not recorded
   enzyme: chorismate lyase [Escherichia coli], encoded by ubiC (b4039); inhibited by 3-(carboxymethylaminomethyl)-4-hydroxybenzoate (competitive), 4-hydroxybenzaldehyde (competitive), vanillate (competitive), 4-hydroxybenzoate (competitive); located in cytosol
   enzyme: chorismate lyase [Marinomonas mediterranea MMB-1], encoded by bmp6 (F2K0Z1)
   enzyme: chorismate lyase [Hormoscilla spongeliae SP12], encoded by bmp6 (A0A1S6M1P0)
   enzyme: chorismate lyase [Synechocystis sp. PCC 6803], encoded by sll1797 (P73322)
   enzyme: chorismate lyase [Mycobacterium bovis], encoded by Mb2973c (BQ2027_MB2973C)
   enzyme: chorismate lyase [Pseudoalteromonas luteoviolacea 2ta16], encoded by bmp6 (V4HSG8)
   enzyme: chorismate lyase [Mycobacterium tuberculosis], encoded by Rv2949c
7. 4-hydroxybenzoate + oxygen + NADPH + H+ => protocatechuate + H2O + NADP+ (EC 1.14.13.2; 4-HYDROXYBENZOATE-3-MONOOXYGENASE-RXN)
   enzyme: 4-hydroxybenzoate hydroxylase [Pseudomonas sp. CBS3], encoded by pobA (A5JTM8)
   enzyme: p-hydroxybenzoate hydroxylase [Pseudomonas putida], encoded by pobA (Q9R9T1); cofactors: FAD; inhibited by 4-fluorobenzoate (noncompetitive), 4-aminobenzoate (noncompetitive), protocatechuate (noncompetitive), salicylate (noncompetitive), iodoacetate, p-hydroxymercuribenzoate, 3-hydroxybenzoate (noncompetitive), benzoate (noncompetitive)
   enzyme: 4-hydroxybenzoate 3-monooxygenase [Marinomonas mediterranea MMB-1], encoded by pobA (F2JUE7)
   enzyme: 4-hydroxybenzoate 3-monooxygenase [Hormoscilla spongeliae SP12], encoded by bmp12 (A0A1S6M1N0)
   enzyme: p-hydroxybenzoate hydroxylase [Pseudomonas fluorescens], encoded by pobA (P00438); cofactors: FAD; inhibited by 4-hydroxybenzaldehyde (competitive), 4-coumarate (competitive), chloride, iodide, 4-aminobenzoate (competitive)
8. protocatechuate + bromide + oxygen + NADPH + 2 H+ => 3-bromo-4,5-dihydroxybenzoate + 2 H2O + NADP+ (RXN-19112)
   enzyme: 4-hydroxybenzoate brominase (decarboxylating) [Pseudoalteromonas luteoviolacea 2ta16], encoded by bmp5 (PL2TA16_01239)
   enzyme: 4-hydroxybenzoate brominase (decarboxylating) [Hormoscilla spongeliae SP12], encoded by bmp5 (A0A1S6M1M2)
   enzyme: 4-hydroxybenzoate brominase (decarboxylating) [Marinomonas mediterranea MMB-1], encoded by bmp5 (Marme_4093)
   follows step 5, 1, 2, 3

Genes (10): bmp7, bmp5, MJ0807, ubiC, bmp6, sll1797, Mb2973c, Rv2949c, pobA, bmp12

Identifier: PWY-7934
Pathway class: Halogenated Aromatic Compound Biosynthesis
Expected taxonomic range: Bacteria
